(CHRNA4:CHRNB2)2:CHRNA5 nAChR activated by nicotine. (Human)
GO-CAM causal activity model. Organism: Homo sapiens.

Activities:
1. acetylcholine-gated monoatomic cation-selective channel activity, enabled by acetylcholine-gated channel complex (made of CHRNA4, CHRNA5, CHRNB2) [direct assay: PMID 20881005]
   calcium(2+) (located in extracellular region) => calcium(2+) (located in cytoplasm) [PMID 20881005]
   occurs in: presynaptic membrane [PMID 20881005]
   part of: acetylcholine receptor signaling pathway (part of behavioral response to nicotine) [PMID 20881005]
   small-molecule activator (+): nicotine

Gene products: CHRNA4, CHRNA5, CHRNB2